Automatic matches of the figure's words to Homo sapiens gene names (unchecked): BHLHE22, GPR162, CACNA1E, PAX6

Caption: Biosynthetic pathways leading to kauralexin and zealexin compounds in maize. Enzymes indicated in bold and reactions represented by solid arrows have been established empirically, while dashed arrows indicate gaps in our knowledge. Enzymes and reactions in greyscale have been predicted in silico. Pathway adapted from Plant Metabolic Network (PMN), on www.plantcyc.org, August 2015. The general pathway structure is proposed based on the order of enzymatic conversions observed in other terpenoid biosynthetic pathways, such as in rice []
Paper: RNA-Seq analysis of resistant and susceptible sub-tropical maize lines reveals a role for kauralexins in resistance to grey leaf spot disease, caused by Cercospora zeina. Jacqueline Meyer, et al. BMC Plant Biol. 2017;17:197. PMC5683525, Fig. 1
Pathway figure: Biosynthetic pathways leading to kauralexin and zealexin compounds in maize
